MNXR110528: reaction in the MetaNetX namespace

Reaction: 3-Methylpyrrole-2,4-dicarboxylic acid + ATP + 3-amino-4,7-dihydroxycoumarin = 5-[[(4,7-Dihydroxy-2-oxo-2H-1-benzopyran-3-yl)amino]carbonyl]-4-methyl-1H-pyrrole-3-carboxylate + diphosphate + AMP
Mass and charge balanced.
Compounds:
- 3-Methylpyrrole-2,4-dicarboxylic acid (MNXM10066; chebi:31119), C7H7NO4, charge 0, SMILES CC1=C(C(=O)O)NC=C1C(=O)O
- ATP (MNXM3; chebi:30616), C10H12N5O13P3, charge -4, SMILES NC1=NC=NC2=C1N=CN2[C@@H]1O[C@H](COP(=O)([O-])OP(=O)([O-])OP(=O)([O-])[O-])[C@@H](O)[C@H]1O
- 3-amino-4,7-dihydroxycoumarin (MNXM6084; chebi:74156), C9H6NO4, charge -1, SMILES NC1=C(O)C2=CC=C([O-])C=C2OC1=O
- 5-[[(4,7-Dihydroxy-2-oxo-2H-1-benzopyran-3-yl)amino]carbonyl]-4-methyl-1H-pyrrole-3-carboxylate (MNXM1100359; chebi:176937), C16H12N2O7, charge 0, SMILES CC1=C(C(=O)NC2=C(O)C3=C(C=C(O)C=C3)OC2=O)NC=C1C(=O)O
- diphosphate (MNXM11; chebi:33019), HO7P2, charge -3, SMILES [H]OP(=O)([O-])OP(=O)([O-])[O-]
- AMP (MNXM728294; chebi:456215), C10H12N5O7P, charge -2, SMILES NC1=NC=NC2=C1N=CN2[C@@H]1O[C@H](COP(=O)([O-])[O-])[C@@H](O)[C@H]1O

The same reaction in each source database:
- KEGG R06777: 3-Methylpyrrole-2,4-dicarboxylic acid + 3-Amino-4,7-dihydroxycoumarin + ATP <=> 5-[[(4,7-Dihydroxy-2-oxo-2H-1-benzopyran-3-yl)amino]carbonyl]-4-methyl-1H-pyrrole-3-carboxylate + AMP + Diphosphate
- ModelSEED rxn39770: ATP + 3-Amino-4,7-dihydroxycoumarin + 3-Methylpyrrole-2,4-dicarboxylic acid = PPi + AMP + H+ + 5-[[(4,7-Dihydroxy-2-oxo-2H-1-benzopyran-3-yl)amino]carbonyl]-4-methyl-1H-pyrrole-3-carboxylate
